Text mining of the figure suggests these Homo sapiens genes: MT-CO2, MT-CO1, C2

Caption: Phospholipase A2 (PLA2) catalyzes phosphatidylcholine into AA in response to agonist stimulation of a G-protein–coupled cell surface receptor. AA acts as a substrate for COX activity to produce prostanoids (e.g., prostaglandins and thromboxanes) and prostacyclin, whereas leukotrienes are generated by 5-LO. The LO-LO pathway produces lipoxins, whereas aspirin triggers the production of 15-epi-lipoxins from AA through acetylation of COX-2. Through this pathway, 15-epi-H(p)ETEs are produced, which are then converted to lipoxins by transcellular biosynthesis using 5-LO from neutrophils. Nonsteroidal anti-inflammatory drugs (NSAIDs) act through antagonism of COX-1 and -2 enzymes. Reprinted with permission from the International and American Associations for Dental Research.
Paper: The Management of Inflammation in Periodontal Disease. Thomas E. Van Dyke. J Periodontol. ;79(8 Suppl):1601-1608. PMC2563957, F1
Pathway figure: Phospholipase A2 (PLA2) catalyzes phosphatidylcholine into AA in response to agonist stimulation of a G-protein–coupled cell surface receptor
